Pathway figure: Hypothetical model for functional redundancy of Rad18 and NHEJ in responding to oxidative DNA damage during G1
Paper: Cell cycle stage-specific roles of Rad18 in tolerance and repair of oxidative DNA damage. Yang Yang, et al. Nucleic Acids Res. 2013 Feb;41(4):2296-2312. PMC3575850, F8
Text mining of the figure suggests these Homo sapiens genes: SSB, RAD18, POLN, PCNA

Caption: Hypothetical model for functional redundancy of Rad18 and NHEJ in responding to oxidative DNA damage during G1. During G1, H2O2-treatment generates SSB. The exposed ssDNA is RPA-coated leading to Rad18 recruitment and PCNA mono-ubiquitinated by Rad18 at sites of repair synthesis, thereby promoting Polη recruitment. Polη facilitates gap-filling (presumably at templates containing bi-stranded and clustered damage), thereby conferring DNA damage tolerance via TLS (left). In the absence of Rad18, inefficient gap-filling by the TLS pathway leads to accumulation of DSB, which is repaired by NHEJ, also conferring DNA damage tolerance.
